antitoxin VapB35/45/46/47
KEGG ortholog K28276
Symbol: vapB35S
